Receptor: Acvr1b+Acvr2b+Tdgf1
Organism: Mus musculus

Ligands in cell-cell communication lists:
Nodal (Nodal): listed by LIANA mouse consensus